DDI3 (SGD:S000001833)
GO-CAM causal activity model. Organism: Saccharomyces cerevisiae S288C.

Annotated activities:
- DDI3 has cyanamide hydratase activity [PMID 25847245]
- DDI3 acts in cyanamide metabolic process [PMID 25847245]
- DDI3 has zinc ion binding [PMID 30358795]
Other statements:
- DDI3 has no recorded location [GO_REF:0000015]